MNXR152635: (3R)-3-hydroxybutanoyl-[acyl-carrier-protein] hydro-lyase

Reaction: trans-but-2-enoyl-[acp] + H2O = (3R)-3-Hydroxybutanoyl-[acyl-carrier protein]
Not balanced or not checked.
Compounds:
- trans-but-2-enoyl-[acp] (MNXM728706; chebi:132146), C4H5OS*, charge 0, SMILES [*]SC(=O)/C=C/C
- H2O (WATER; mnx:WATER), H2O, charge 0, SMILES [H]O[H]
- (3R)-3-Hydroxybutanoyl-[acyl-carrier protein] (MNXM728726; keggC:C04618), C4H7O2S*, charge 0, SMILES [*]SC(=O)C[C@@H](C)O
EC numbers: 2.3.1.-; 2.3.1.85 (fatty-acid synthase system); 2.3.1.86 (fatty-acyl-CoA synthase system); 4.2.1.58 (Transferred entry: 4.2.1.59); 4.2.1.59 (3-hydroxyacyl-[acyl-carrier-protein] dehydratase)

The same reaction in each source database:
- KEGG R04428 ((3R)-3-hydroxybutanoyl-[acyl-carrier-protein] hydro-lyase): (3R)-3-Hydroxybutanoyl-[acyl-carrier protein] <=> But-2-enoyl-[acyl-carrier protein] + H2O
- ModelSEED rxn05329 ((3R)-3-Hydroxybutanoyl-[acyl-carrier-protein] hydro-lyase; 3hydroxyacyl-acp dehydratase (c4:0); R04428; crotonoyl-[acyl-carrier-protein] hydratase): (R)-3-Hydroxybutanoyl-[acyl-carrier protein] = H2O + But-2-enoyl-[acyl-carrier protein]
- ModelSEED rxn31321 (crotonoyl-[acyl-carrier-protein] hydratase; (3R)-3-Hydroxybutanoyl-[acyl-carrier-protein] hydro-lyase; 3hydroxyacyl-acp dehydratase (c4:0); R_R04428_p): (R)-3-Hydroxybutanoyl-[acyl-carrier protein] = H2O + But-2-enoyl-[acyl-carrier protein]
